Pathway: peptidoglycan recycling
Organism: Escherichia coli (strain 55989 / EAEC)

Class: Cell wall biogenesis

Member: Anhydro-N-acetylmuramic acid kinase, gene anmK (EC55989_1808), UniProt B7L5J3, EC 2.7.1.170
  1,6-anhydro-N-acetyl-beta-muramate + ATP + H2O = N-acetyl-D-muramate 6-phosphate + ADP + H(+) [RHEA:24952]
  Function: Catalyzes the specific phosphorylation of 1,6-anhydro-N-acetylmuramic acid (anhMurNAc) with the simultaneous cleavage of the 1,6-anhydro ring, generating MurNAc-6-P. Is required for the utilization of anhMurNAc either imported from the medium or derived from its own cell wall murein, and thus plays a role in cell wall recycling.
  Evidence for the pathway: by sequence model
Member: N-acetylmuramic acid 6-phosphate etherase, gene murQ (EC55989_2717), UniProt B7LCH2, EC 4.2.1.126
  N-acetyl-D-muramate 6-phosphate + H2O = N-acetyl-D-glucosamine 6-phosphate + (R)-lactate [RHEA:26410]
  Evidence for the pathway: by sequence model
Member: N-acetyl-D-glucosamine kinase, gene nagK (EC55989_1231), UniProt B7LG53, EC 2.7.1.59
  N-acetyl-D-glucosamine + ATP = N-acetyl-D-glucosamine 6-phosphate + ADP + H(+) [RHEA:17417]
  Evidence for the pathway: by sequence model
Member: Beta-hexosaminidase, gene nagZ (EC55989_1219), UniProt B7LG40, EC 3.2.1.52
  Hydrolysis of terminal non-reducing N-acetyl-D-hexosamine residues in N-acetyl-beta-D-hexosaminides.
  Location: Cytoplasm
  Function: Plays a role in peptidoglycan recycling by cleaving the terminal beta-1,4-linked N-acetylglucosamine (GlcNAc) from peptide-linked peptidoglycan fragments, giving rise to free GlcNAc, anhydro-N-acetylmuramic acid and anhydro-N-acetylmuramic acid-linked peptides.
  Evidence for the pathway: by sequence model
